INHBE (Homo sapiens): relations recorded in Comparative Toxicogenomics Database
Gene-to-gene relations here were derived automatically, often by joining two papers through a shared chemical. They need not mean that one gene acts on the other.

INHBE has its expression controlled by BDNF [PMID 33713149]; ESR2; GDNF [PMID 33713149]; NOG [PMID 27188386]; PIK3CA [PMID 20453058]; TGFB3 [PMID 33713149].
INHBE is affected by (-)-demecolcine [PMID 23649840]; 1-[(4-chlorophenyl)-phenylmethyl]-4-methylpiperazine [PMID 15342952]; 1-naphthyl isothiocyanate [PMID 17175557]; 17alpha-ethynylestradiol [PMID 20170705]; 17beta-estradiol [PMID 19619570, 20106945, 20404318, 21632981, 32145629]; 2,2',4,4'-Tetrabromodiphenyl ether [PMID 19095052]; 2,3,7,8-tetrachlorodibenzodioxine [PMID 19619570, 19770486, 20106945, 21632981, 30398377, 33387578]; 3',5'-cyclic AMP [PMID 33713149]; 3,3',5,5'-tetrabromobisphenol A [PMID 33476716]; 4,4'-sulfonyldiphenol [PMID 25912373, 27685785]; 5-aza-2'-deoxycytidine [PMID 23300844]; Arsenic Trioxide [PMID 27829220]; Citalopram [PMID 17567588]; Citalopram analog [PMID 17567588]; Delta(9)-tetrahydrocannabinol [PMID 29691375]; Dithiothreitol [PMID 22935518]; L-ascorbic acid [PMID 33713149]; Licochalcone B [PMID 33647349]; N-Nitrosopyrrolidine [PMID 32234424]; N-methyl-4-phenylpyridinium [PMID 24810058]; O-methyleugenol [PMID 32234424]; Rosiglitazone [PMID 25572481]; S-(1,2-dichlorovinyl)-L-cysteine [PMID 33725128, 35811015]; Silver [PMID 26014281]; Vincristine [PMID 23649840].
INHBE is affected by acrylamide [PMID 32763439]; aflatoxin B1 [PMID 19770486, 20106945, 21632981, 21641981, 22100608, 27153756 and 1 more]; amiodarone [PMID 15342952, 17175557, 17567588, 19774075]; amitriptyline [PMID 15342952, 17175557, 17567588]; arsenite(3-) [PMID 22959463]; azoxystrobin [PMID 33512557]; benzo[a]pyrene [PMID 19770486, 20106945, 21632981, 21871943, 27901495, 32234424]; beta-naphthoflavone [PMID 17175557]; birabresib [PMID 35486664]; bisphenol A [PMID 20170705, 30903817, 32387340]; bosentan [PMID 29761207]; carbamazepine [PMID 25979313]; chlorpromazine [PMID 15342952, 17175557]; cisplatin [PMID 23300844]; clarithromycin [PMID 15342952]; clomipramine [PMID 15342952, 17175557]; clozapine [PMID 15342952, 17175557]; cobalt dichloride [PMID 22941251, 24386269]; cyclosporin A [PMID 19159671, 20106945, 21632981, 22147139, 25562108, 27989131 and 1 more]; dicrotophos [PMID 28302478]; disodium selenite [PMID 24383545]; dorsomorphin [PMID 27188386]; doxepin [PMID 17567588]; entinostat [PMID 26272509, 27188386]; erythromycin A [PMID 17175557].
INHBE is affected by ethanol [PMID 23378141]; ethyl methanesulfonate [PMID 23649840]; flecainide [PMID 15342952, 17175557]; fluoxetine [PMID 15342952, 17175557, 17567588]; folic acid [PMID 23378141]; formaldehyde [PMID 23649840]; genistein [PMID 26865667]; haloperidol [PMID 17175557]; hydroquinone [PMID 29221148]; imipramine [PMID 15342952, 17567588]; iron dichloride [PMID 35984750]; isoniazide [PMID 17175557]; ketoconazole [PMID 15342952, 17175557, 17567588]; leflunomide [PMID 28988120]; lipopolysaccharide [PMID 35811015]; loratadine [PMID 15342952, 17567588]; mercury dibromide [PMID 26272509, 27188386]; methyl methanesulfonate [PMID 23649840]; methylmercury chloride [PMID 28001369]; mono(2-ethylhexyl) phthalate [PMID 36695872]; naphthoquinone [PMID 23811387]; nelfinavir [PMID 22935518]; niclosamide [PMID 36318118]; p-chloromercuribenzoic acid [PMID 26272509, 27188386]; panobinostat [PMID 26272509, 27188386].
INHBE is affected by paracetamol [PMID 17175557, 18544908, 21420995, 33387578]; pentamidine [PMID 15342952]; perfluorononanoic acid [PMID 32588087]; perfluorooctanoic acid [PMID 32588087, 36326898]; perhexiline [PMID 17175557]; phenobarbital [PMID 17175557, 19162173, 19270015]; phenylmercury acetate [PMID 26272509, 27188386]; quercetin [PMID 21632981]; quinidine [PMID 15342952]; quinolin-8-ol [PMID 21632981]; sertraline [PMID 15342952, 17567588]; sodium arsenite [PMID 29301061, 34032870]; sotalol [PMID 17175557]; sunitinib [PMID 31533062]; tamoxifen [PMID 17175557, 17567588]; tebuconazole [PMID 30458266]; temozolomide [PMID 31758290]; tetracycline [PMID 17175557]; thapsigargin [PMID 22935518]; thifluzamide [PMID 33512557]; thioridazine [PMID 15342952, 17175557]; troglitazone [PMID 25572481]; tunicamycin [PMID 22935518, 29453283, 33545341]; urethane [PMID 28818685]; valproic acid [PMID 17175557, 17292431, 23179753, 25979313, 29154799].
INHBE is affected by zimeldine [PMID 15342952, 17175557]; zoledronic acid [PMID 20977926].